EC 4.2.1.141: 2-dehydro-3-deoxy-D-arabinonate dehydratase (BRENDA)
Reaction: 2-dehydro-3-deoxy-D-arabinonate = 2,5-dioxopentanoate + H2O
Class: Lyases > Carbon-oxygen lyases > Hydro-lyases
Synonyms: D-KDA dehydratase, KdaD, Sso3118
BRENDA pathways: d-xylose degradation; degradation of pentoses
KEGG pathways: Ascorbate and aldarate metabolism; Pentose and glucuronate interconversions
MetaCyc pathways: D-arabinose degradation III; D-xylose degradation III; D-xylose degradation V

Protein in Saccharolobus solfataricus: kdaD (Q97UA0) [Brouns 2008, Brouns 2006]
Natural substrates and products in Saccharolobus solfataricus: 2-dehydro-3-deoxy-D-arabinonate -> 2,5-dioxopentanoate + H2O (key enzyme in degradation of D-arabinose) [Brouns 2008]; 2-dehydro-3-deoxy-D-arabinonate -> 2,5-dioxopentanoate + H2O (the enzyme is involved in the conversion of D-arabinose into the tricarboxylic acid cycle intermediate 2-oxoglutarate via the pentose oxidation pathway) [Brouns 2006]
Substrates and products in Saccharolobus solfataricus: 2-dehydro-3-deoxy-D-arabinonate -> 2,5-dioxopentanoate + H2O [Brouns 2008]; 2-dehydro-3-deoxy-D-arabinonate -> 2,5-dioxopentanoate + H2O (the catalytic activity of the protein is investigated by performing indirect enzyme assays using arabinonate dehydratase with D-arabinonate as a substrate. A 50% decrease in the yield of 2-dehydro-3-deoxy-D-arabinonate is observed when both enzymes are co-incubated in the presence of Mg2+. Given the fact that D-arabinonate is converted to 2-oxoglutarate in D-arabinose cell-free extract, this enzyme is anticipated to be responsible for the dehydration of 2-dehydro-3-deoxy-D-arabinonate to the aldehyde 2,5-dioxopentanoate. Due to the unavailability of 2-dehydro-3-deoxy-D-arabinonate, it is not possible to show this in a direct enzyme assay. 2-Oxoglutarate is produced in an indirect assay using arabinonate dehydratase, the putative 2-dehydro-3-deoxy-D-arabinonate dehydratase and the predicted aldehyde dehydrogenase) [Brouns 2006]
Metals and ions in Saccharolobus solfataricus: crystal structures of complexes of the enzyme with magnesium or calcium ions and either a substrate analog 2-oxobutyrate, or the aldehyde enzyme product 2,5-dioxopentanoate reveal the divalent metal ion in the active site is coordinated octahedrally by three conserved carboxylate residues, a water molecule, and both the carboxylate and the oxo groups of the substrate molecule [Brouns 2008]; multiple sequence alignment analysis of the enzyme indicates the presence of a metal binding site consisting of Glu143, Glu145, and Asp164, which may implicate a metal dependent activity [Brouns 2006]
Subunits in Saccharolobus solfataricus: tetramer (4 * 33143, calculated from sequence) [Brouns 2006]
Molecular weight in Saccharolobus solfataricus: 33143 Da (4 * 33143, calculated from sequence) [Brouns 2006]; 132900 Da (mass spectrometry under reducing conditions) [Brouns 2006]
pH optimum in Saccharolobus solfataricus: 7.5 (assay at) [Brouns 2006]
Temperature optimum in Saccharolobus solfataricus: 70 °C (assay at) [Brouns 2006]
pI in Saccharolobus solfataricus: 5.9 (calculated from sequence) [Brouns 2006]
Crystal structure in Saccharolobus solfataricus: crystal structures of complexes of the enzyme with magnesium or calcium ions and either a substrate analog 2-oxobutyrate, or the aldehyde enzyme product 2,5-dioxopentanoate, 2.1 A resolution [Brouns 2008]
Cloning in Saccharolobus solfataricus: expression in Escherichia coli [Brouns 2006]
Names used in Saccharolobus solfataricus: D-KDA dehydratase [Brouns 2008, Brouns 2006]; KdaD [Brouns 2008, Brouns 2006]; Sso3118 [Brouns 2008, Brouns 2006]

Protein in Sulfolobus acidocaldarius: Saci_1939 (Q4J7I6) [Wagner 2018]
Natural substrates and products in Sulfolobus acidocaldarius: 2-dehydro-3-deoxy-D-arabinonate -> 2,5-dioxopentanoate + H2O [Wagner 2018]
Function in Sulfolobus acidocaldarius: malfunction (the 2-ketoglutarate semialdehyde dehydrogenase (KGSADH, Saci_1938) seems not to be essential for growth on pentoses. The deletion mutant of the 2-keto-3-deoxyarabinoate/xylonate dehydratase (KDXD/KDAD) is no longer able to catabolize D-xylose or L-arabinose, suggesting the absence of the aldolase-dependent branch in Sulfolobus acidocaldarius) [Wagner 2018]
Expression in Sulfolobus acidocaldarius: up-regulated (the KDXD/KDAD activity in the wild-type MW001 and DELTAKGSADH mutant strains and the DELTAABC-SBP strain is induced to 35 mU/mg when D-xylose or L-arabinose is used as the growth substrate. In the absence of these sugars, i.e., on N-Z-amine alone and on N-Z-amine plus dextrin as the carbon and energy source, only negligible KDXD/KDAD activity is observed) [Wagner 2018]
Variants in Sulfolobus acidocaldarius: the deletion mutant DELTAKDXD/KDAD of the 2-keto-3-deoxyarabinoate/xylonate dehydratase is no longer able to catabolize D-xylose or L-arabinose, suggesting the absence of the aldolase-dependent branch in Sulfolobus acidocaldarius. In the DELTAKDXD/KDAD mutant, no KDXD/KDAD activity is detected on the four different carbon and energy sources, confirming the absence of an alternative pathway/enzyme for KDX/KDA conversion under these conditions in Sulfolobus acidocaldarius strain MW001 [Wagner 2018]
Names used in Sulfolobus acidocaldarius: 2-keto-3-deoxyarabinoate/xylonate dehydratase [Wagner 2018]; KdaD [Wagner 2018]; KDXD [Wagner 2018]; KDXD/KDAD [Wagner 2018]; saci_1939 [Wagner 2018]

Protein in Saccharolobus solfataricus P2: kdaD (Q97UA0) [Brouns 2008, Brouns 2006]
Natural substrates and products in Saccharolobus solfataricus P2: 2-dehydro-3-deoxy-D-arabinonate -> 2,5-dioxopentanoate + H2O (key enzyme in degradation of D-arabinose) [Brouns 2008]; 2-dehydro-3-deoxy-D-arabinonate -> 2,5-dioxopentanoate + H2O (the enzyme is involved in the conversion of D-arabinose into the tricarboxylic acid cycle intermediate 2-oxoglutarate via the pentose oxidation pathway) [Brouns 2006]
Substrates and products in Saccharolobus solfataricus P2: 2-dehydro-3-deoxy-D-arabinonate -> 2,5-dioxopentanoate + H2O [Brouns 2008]; 2-dehydro-3-deoxy-D-arabinonate -> 2,5-dioxopentanoate + H2O (the catalytic activity of the protein is investigated by performing indirect enzyme assays using arabinonate dehydratase with D-arabinonate as a substrate. A 50% decrease in the yield of 2-dehydro-3-deoxy-D-arabinonate is observed when both enzymes are co-incubated in the presence of Mg2+. Given the fact that D-arabinonate is converted to 2-oxoglutarate in D-arabinose cell-free extract, this enzyme is anticipated to be responsible for the dehydration of 2-dehydro-3-deoxy-D-arabinonate to the aldehyde 2,5-dioxopentanoate. Due to the unavailability of 2-dehydro-3-deoxy-D-arabinonate, it is not possible to show this in a direct enzyme assay. 2-Oxoglutarate is produced in an indirect assay using arabinonate dehydratase, the putative 2-dehydro-3-deoxy-D-arabinonate dehydratase and the predicted aldehyde dehydrogenase) [Brouns 2006]

Protein in Sulfolobus acidocaldarius ATCC 33909 / DSM 639 / JCM 8929 / NBRC 15157 / NCIMB 11770: Saci_1939 (Q4J7I6) [Wagner 2018]
Natural substrates and products in Sulfolobus acidocaldarius ATCC 33909 / DSM 639 / JCM 8929 / NBRC 15157 / NCIMB 11770: 2-dehydro-3-deoxy-D-arabinonate -> 2,5-dioxopentanoate + H2O [Wagner 2018]

References:
[Brouns 2008] Brouns, S.J.; Barends, T.R.; Worm, P.; Akerboom, J.; Turnbull, A.P.; Salmon, L.; van der Oost, J. Structural insight into substrate binding and catalysis of a novel 2-keto-3-deoxy-D-arabinonate dehydratase illustrates common mechanistic features of the FAH superfamily (2008), J. Mol. Biol., 379, 357-371.
[Brouns 2006] Brouns, S.J.; Walther, J.; Snijders, A.P.; van de Werken, H.J.; Willemen, H.L.; Worm, P.; de Vos, M.G.; Andersson, A.; Lundgren, M.; Mazon, H.F.; van den Heuvel, R.H.; Nilsson, P.; Salmon, L.; de Vos, W.M.; Wright, P.C.; Bernander, R.; van der Oost, J. Identification of the missing links in prokaryotic pentose oxidation pathways: evidence for enzyme recruitment (2006), J. Biol. Chem., 281, 27378-27388.
[Wagner 2018] Wagner, M.; Shen, L.; Albersmeier, A.; van der Kolk, N.; Kim, S.; Cha, J.; Brไsen, C.; Kalinowski, J.; Siebers, B.; Albers, S. Sulfolobus acidocaldarius transports pentoses via a carbohydrate uptake transporter 2 (CUT2)-type ABC transporter and metabolizes them through the aldolase-independent Weimberg pathway (2018), Appl. Environ. Microbiol., 84, pii: e01273-17 .